# References for The Heterochiral Peptide Water Channel (HP-WC) Family (TC 1.D.274)

Pophali, S., D.D. Su, R. Ata, T. Vijayakanth, S. Nandi, R. Jain, L.J.W. Shimon, R. Misra, and M. Barboiu. (2025). Metal-Directed Self-Assembly of Minimal Heterochiral Peptides into Metallo-Supramolecular β-Helical Tubules for Artificial Transmembrane Water Channels. J. Am. Chem. Soc. 147: 17404-17415.